Organism: Pseudomonas putida (strain W619)

Sub-pathway: phosphatidylethanolamine from CDP-diacylglycerol
Step 2 of 2: Phosphatidylserine decarboxylase proenzyme, gene psd (PputW619_4700), UniProt B1JAE9, EC 4.1.1.65
  a 1,2-diacyl-sn-glycero-3-phospho-L-serine + H(+) = a 1,2-diacyl-sn-glycero-3-phosphoethanolamine + CO2 [RHEA:20828]
  Cofactors: pyruvate
  Location: Cell membrane; Peripheral membrane protein
  Function: Catalyzes the formation of phosphatidylethanolamine (PtdEtn) from phosphatidylserine (PtdSer).
  Evidence for the pathway: by sequence model

Pathway: phosphatidylethanolamine biosynthesis (phospholipid metabolism) in Pseudomonas putida (strain W619).
